A KEGG ortholog group

Functional classification:
- KEGG Orthology (KO) > Brite Hierarchies > Protein families: metabolism > Protein kinases
- KEGG Orthology (KO) > Brite Hierarchies > Protein families: genetic information processing > DNA repair and recombination proteins
- Enzymes > 2. Transferases > 2.7  Transferring phosphorus-containing groups > 2.7.11  Protein-serine/threonine kinases > 2.7.11.1  non-specific serine/threonine protein kinase
- Protein kinases > Serine/threonine kinases: Other > NEK family
- DNA repair and recombination proteins > Eukaryotic type > Check point factors > Other check point factors

Name of this ortholog: serine/threonine-protein kinase Nek11
KEGG ortholog K20880
Symbol: NEK11
EC: 2.7.11.1

Genes in model organisms:
- Homo sapiens (human): NEK11
- Mus musculus (house mouse): Nek11
- Rattus norvegicus (rat): Nek11
- Danio rerio (zebrafish): nek11

References:
- Noguchi K et al. Nek11, a new member of the NIMA family of kinases, involved in DNA replication and genotoxic stress responses. J Biol Chem 277:39655-65 (2002) doi:10.1074/jbc.M204599200
